MNXR194459: reaction in the MetaNetX namespace

Reaction: lactose (MNXM1104432) + an N-acyl-sphingoid base (MNXM1364139) = a beta-D-galactosyl-(1->4)-beta-D-glucosyl-(1<->1)-ceramide (MNXM732110) + H2O (WATER)
Mass and charge balanced.

The same reaction in each source database:
- Rhea 65552: a beta-D-galactosyl-(1->4)-beta-D-glucosyl-(1<->1)-ceramide + H2O = lactose + an N-acyl-sphingoid base
